Organism: Homo sapiens
Source: UniProt family, family

Members (2):
ALG6, ALG8

Category: ALG6/ALG8 glucosyltransferase